Organism: Rattus norvegicus
Source: PhosphoSitePlus regulatory sites

Modified sites with a known effect (2):
- S400 phosphorylation: TNDSARSsPQSDKPR | function: molecular association, regulation | protein binding: CD2AP (disrupted); SH3KBP1 (disrupted) | PMID 18076569
- S491 phosphorylation: TPAPRQSsPSKSSAS | function: molecular association, regulation | protein binding: CD2AP (disrupted); SH3KBP1 (disrupted) | PMID 18076569

Protein: Dab1 (DAB adaptor protein 1)
Protein type: Adaptor/scaffold
UniProt: Q8CJH2
